A KEGG ortholog group

[Functional classification]
- KEGG Orthology (KO) > Brite Hierarchies > Protein families: genetic information processing > Transcription factors
- Transcription factors > Eukaryotic type > Helix-turn-helix > Homeo domain POU

This ortholog is highly divergent homeobox.
KEGG ortholog K24884
Symbol: HDX

[Genes in model organisms]
- Homo sapiens (human): HDX
- Mus musculus (house mouse): Hdx
- Rattus norvegicus (rat): Hdx
- Danio rerio (zebrafish): hdx

[References]
- Hamidian A et al. Promoter-associated proteins of EPAS1 identified by enChIP-MS - A putative role of HDX as a negative regulator. Biochem Biophys Res Commun 499:291-298 (2018) PMID:29577908
